Pathway figure: Analysis of Intrinsic and Extrinsic Coagulation Pathway Factors in OCP Treated PCOS Women
Paper: Analysis of Intrinsic and Extrinsic Coagulation Pathway Factors in OCP Treated PCOS Women. Saika Manzoor, et al. Indian J Clin Biochem. 2021 Jul;36(3):278-287. PMC8215022, F3

Caption: Comparison of Anthropometric, biochemical, hormonal, Insulin and Coagulation parameters between controls versus cases.*DN PCOS = Drug naive PCOS women (PCOS women without any kind of drug treatment). *OCP PCOS = OCP treated PCOS women (PCOS women taking only OCPs as a mode of treatment)
